Drug: Methotrexate sodium
KEGG drug D02115
Also called: Trexall (TN); Rasuvo (TN)

Properties:
- Formula: C20H21N8O5. Na
- Exact mass: 476.1533
- Mol weight: 476.42

Efficacy:
- Antineoplastic, Antimetabolite

Diseases:
- Choriocarcinoma
- Breast cancer
- Epidermoid cancers of the head and neck
- Mycosis fungoides
- Lung cancer
- Non-Hodgkin's lymphomas
- Psoriasis
- Rheumatoid arthritis
- Juvenile rheumatoid arthritis

Targets:
- DHFR

Pathways of the targets:
- One carbon pool by folate (hsa00670)
- Folate biosynthesis (hsa00790)

Interactions:
- DDI search

Class:
- Antineoplastic
- DG02018  Antimetabolite
- DG01978  Folic acid analog
- DG01930  Dihydrofolate reductase inhibitor
- Anti-inflammatory
- DG01985  Disease modifying anti-rheumatic drug (DMARD)

Products:
- METHOTREXATE (A-S Medication Solutions) ,

Classification:
- Anatomical Therapeutic Chemical (ATC) classification > L ANTINEOPLASTIC AND IMMUNOMODULATING AGENTS > L01 ANTINEOPLASTIC AGENTS > L01B ANTIMETABOLITES > L01BA Folic acid analogues > L01BA01 Methotrexate
- Anatomical Therapeutic Chemical (ATC) classification > L ANTINEOPLASTIC AND IMMUNOMODULATING AGENTS > L04 IMMUNOSUPPRESSANTS > L04A IMMUNOSUPPRESSANTS > L04AX Other immunosuppressants > L04AX03 Methotrexate
- USP drug classification > Antineoplastics > Antimetabolites > Methotrexate
- USP drug classification > Immunological Agents > Immunosuppressants > Antimetabolites, Antiproliferative > Methotrexate
- Drug groups > Antineoplastic > DG02018  Antimetabolite > DG01978  Folic acid analog > DG01930  Dihydrofolate reductase inhibitor > DG00681  Methotrexate
- Drug groups > Anti-inflammatory > DG01985  Disease modifying anti-rheumatic drug (DMARD) > DG00681  Methotrexate
- Target-based classification of drugs > Enzymes > Oxidoreductases (EC1) > Dihydrofolate reductase > DHFR

Comment:
- ATC code: L01BA01 L04AX03
- Chemical structure group: DG00681
- Product (DG00681): D00142<JP/US> D02115<US>

Cross-references:
- CAS: 15475-56-6
- PubChem: 7849176
- LigandBox: D02115
- J-GLOBAL: J399.785E
